MNXR96994: Cysteine Desulfhydrase

Reaction: hydrogen sulfide (MNXM1366460) + H(+) (MNXM1) + pyruvate (MNXM23) + NH4(+) (MNXM729302) = L-cysteine (MNXM738068) + H2O (WATER)
Mass and charge balanced.
EC numbers: 4.1.99.1 (tryptophanase); 4.4.1.1 (cystathionine gamma-lyase); 4.4.1.11 (methionine gamma-lyase); 4.4.1.13 (cysteine-S-conjugate beta-lyase); 4.4.1.28 (L-cysteine desulfidase); 4.4.1.3 (dimethylpropiothetin dethiomethylase); 4.4.1.8 (Transferred entry: 4.4.1.13)

The same reaction in each source database:
- BiGG CYSDS (Cysteine Desulfhydrase): Hydrogen sulfide + Ammonium + Pyruvate = L-Cysteine + H2O H2O
- BiGG CYSTBL (Cystathionine beta-lyase): L-Cysteine + H2O H2O = H+ + Hydrogen sulfide + Ammonium + Pyruvate
- BiGG TRPAS1 (Tryptophanase L cysteine): H+ + Hydrogen sulfide + Ammonium + Pyruvate = L-Cysteine + H2O H2O
- BiGG r0193 (L-Cysteine L-homocysteine-lyase (deaminating) Cysteine metabolism): H+ + Ammonium + Pyruvate + Hydrosulfide = L-Cysteine + H2O H2O
- KEGG R00782 (L-cysteine hydrogen-sulfide-lyase (deaminating; pyruvate-forming)): L-Cysteine + H2O <=> Hydrogen sulfide + Pyruvate + Ammonia
- MetaCyc LCYSDESULF-RXN: L-cysteine + H2O => pyruvate + hydrogen sulfide + ammonium
- Rhea 24931: L-cysteine + H2O = hydrogen sulfide + pyruvate + NH4(+) + H(+)
- SABIO-RK 1131: H2O + L-Cysteine = Pyruvate + NH3 + Hydrogen sulfide
- ModelSEED rxn00566 (L-Cysteine hydrogen-sulfide-lyase (deaminating; pyruvate-forming); Cysteine Desulfhydrase; L-Cysteine L-homocysteine-lyase (deaminating); L-Cysteine hydrogen-sulfide-lyase (deaminating; R00782; Tryptophanase (L-cysteine); cystathionine beta-lyase; pyruvate-forming)): H2O + L-Cysteine = NH3 + Pyruvate + H+ + H2S
- ModelSEED rxn30000 (Cysteine Desulfhydrase; CYSDS; L-Cysteine L-homocysteine-lyase (deaminating); L-Cysteine hydrogen-sulfide-lyase (deaminating; Tryptophanase (L-cysteine); cystathionine beta-lyase; pyruvate-forming)): H2O + L-Cysteine = NH3 + Pyruvate + H+ + H2S
- ModelSEED rxn33352 (L-Cysteine hydrogen-sulfide-lyase (deaminating; pyruvate-forming); Cysteine Desulfhydrase; L-Cysteine L-homocysteine-lyase (deaminating); L-Cysteine hydrogen-sulfide-lyase (deaminating; Tryptophanase (L-cysteine); cystathionine beta-lyase; pyruvate-forming); rxn602_p): H2O + L-Cysteine = NH3 + Pyruvate + H+ + H2S
- ModelSEED rxn34674 (cystathionine beta-lyase; Cysteine Desulfhydrase; L-Cysteine L-homocysteine-lyase (deaminating); L-Cysteine hydrogen-sulfide-lyase (deaminating; R_CYSTBL; Tryptophanase (L-cysteine); pyruvate-forming)): NH3 + Pyruvate + H+ + H2S = H2O + L-Cysteine
- VMH CYSDS: Water + L-cysteine => Ammonium + Pyruvate + Hydrogen sulfide
- VMH r0193: Water + L-cysteine => Ammonium + h + Pyruvate + hydrosulfide
